Decrease, Leaf cell mitosis leads to Decrease, Leaf development
Key event relationship 1671, AOP-Wiki
Upstream event: Decrease, Leaf cell mitosis
Downstream event: Decrease, Leaf development

Part of:
- Reduction in photophosphorylation leading to growth inhibition in aquatic plants (AOP 245)